Reaction: diphosphate (MNXM11) + N-vanillate-L-glutamate (MNXM19747) + H(+) (MNXM1) + AMP (MNXM728294) = ATP (MNXM3) + L-glutamate (MNXM741173) + vanillate (MNXM982)
Mass and charge balanced.

The same reaction in each source database:
- MetaCyc: vanillate + L-glutamate + ATP => H+ + N-vanillate-L-glutamate + AMP + diphosphate
- ModelSEED: ATP + L-Glutamate + Vanillate = PPi + AMP + 2 H+ + N-(4-hydroxy-3-methoxybenzoyl)-L-glutamate

Names: RXN-10885.c
EC numbers: 6.3; 6.3.-.-
Source identifiers: MetaCyc RXN-10885, ModelSEED rxn21192
MetaNetX MNXR116567
